L-arginine degradation XIV (oxidative Stickland reaction)

Source: MetaCyc pathway diagram

Processes:
1. NAD+ + 5-aminopentanoate => H+ + D-proline + NADH
2. D-proline <=> pro
   catalysed by: PrdF (needs or is activated by sodium tetrahydridoborate, a thiol) (inhibited by pyrrole-2-carboxylate, asp, thiophene-2-carboxylate, phthalate, iodoacetate, 2-pipecoline, maleate, sarcosine, L-pipecolate, iodoacetamide)
3. pro + NAD(P)+ => 2 H+ + (S)-1-pyrroline-5-carboxylate + NAD(P)H
   catalysed by: pyrroline-5-carboxylate reductase
4. H2O + (S)-1-pyrroline-5-carboxylate + H+ => L-glutamate-5-semialdehyde
5. L-glutamate-5-semialdehyde + glu <=> 2-oxoglutarate + L-ornithine
   catalysed by: ornithine δ-transaminase (inhibited by val); ornithine aminotransferase; ornithine δ-aminotransferase (needs or is activated by PLP) (inhibited by val); ornithine δ-aminotransferase; RocD; AruC (inhibited by N2-acetyl-L-Lysine, putrescine, cadaverine, N-acetyl-L-ornithine, L-2,4-diaminobutanoate); ornithine-δ-aminotransferase [mitochondrion]
6. L-ornithine <=> D-ornithine
   catalysed by: 02433; Orr
7. D-ornithine <=> (2R,4S)-2, 4-diaminopentanoate
   catalysed by: D-ornithine aminomutase (OraS, OraE) (needs or is activated by PLP, adenosylcobalamin) (inhibited by O2, lys, L-ornithine, N-ethylmaleimide, L-β-lysine, isoniazid, iodoacetate, p-chloromercuribenzoate, hydroxylamine)
8. NAD(P)+ + (2R,4S)-2, 4-diaminopentanoate + H2O <=> (2R)-2-amino-4-oxopentanoate + ammonium + NAD(P)H + H+
   catalysed by: Ord (inhibited by N-ethylmaleimide, tris, iodoacetate, pyruvate, p-chloromercuribenzoate)
9. coenzyme A + (2R)-2-amino-4-oxopentanoate <=> acetyl-CoA + D-ala
   catalysed by: 2-amino-4-oxopentanoate thiolase (OrtB, OrtA) (needs or is activated by PLP) (inhibited by p-chloromercuribenzoate, acetyl-CoA, N-ethylmaleimide, ala, D-ala)

Identifier: PWY-6344
